Curated chemical-gene interactions, Comparative Toxicogenomics Database
Organism: Homo sapiens

The compound results in decreased activity of protein:
- PTGS1, PTGS2 (PMID 10450786)

Interactions in context:
- the compound inhibits the reaction [Lipopolysaccharides results in increased secretion of IL6 protein] (PMID 10450786)
- the compound inhibits the reaction [NOS2 protein results in increased chemical synthesis of Nitric Oxide] (PMID 10450786)

Compound: lornoxicam (MeSH C059451)
